Bruton’s Tyrosine Kinase Inhibitors: The Next Frontier of B-Cell-Targeted Therapies for Cancer, Autoimmune Disorders, and Multiple Sclerosis
Bruton’s Tyrosine Kinase Inhibitors: The Next Frontier of B-Cell-Targeted Therapies for Cancer, Autoimmune Disorders, and Multiple Sclerosis. Neeta Garg, et al. J Clin Med. 2022 Oct;11(20):6139. PMC9604914, F2

Role of BTK in antigen dependent BCR signaling pathway that regulates B-cell proliferation and survival [].

Text mining of the figure suggests these Homo sapiens genes: SRC, BCR, LYN, SYK, PLCG1, CD79A, BLNK, BTK, MTOR, CD19
